Compound: 5-Hydroxy-5-(4-hydroxyphenyl)-3-oxopentanoate
KEGG compound C22571

Properties:
Formula: C11H12O5
Exact mass: 224.0685
Mol weight: 224.21

Reactions:
5-(4-Hydroxyphenyl)-3-oxovalero-delta-lactone + H2O <=> 5-Hydroxy-5-(4-hydroxyphenyl)-3-oxopentanoate (R13077)
5-Hydroxy-5-(4-hydroxyphenyl)-3-oxopentanoate <=> 4-Hydroxy-4-(4-hydroxyphenyl)-butan-2-one + CO2 (R13078)

Pathways:
Degradation of flavonoids (map00946)

Cross-references:
PubChem: 497619930
